MNXR162968: Metabolism (Formation/Degradation) of ThrAsntyr

Reaction: L-asparagine (MNXM1107821) + L-threonine (MNXM142) + L-tyrosine (MNXM76) = Threonyl-Asparaginyl-Tyrosine (MNXM744908) + 2 H2O (WATER)
Mass and charge balanced.
Compounds:
- L-asparagine (MNXM1107821; chebi:58048), C4H8N2O3, charge 0, SMILES NC(=O)C[C@H]([NH3+])C(=O)[O-]
- L-threonine (MNXM142; chebi:57926), C4H9NO3, charge 0, SMILES C[C@@H](O)[C@H]([NH3+])C(=O)[O-]
- L-tyrosine (MNXM76; chebi:58315), C9H11NO3, charge 0, SMILES [NH3+][C@@H](CC1=CC=C(O)C=C1)C(=O)[O-]
- Threonyl-Asparaginyl-Tyrosine (MNXM744908; biggM:thrasntyr), C17H24N4O7, charge 0, SMILES C[C@@H](O)[C@@H](N)C(=O)N[C@@H](CC(N)=O)C(=O)N[C@H](CC1=CC=C(O)C=C1)C(=O)O
- H2O (WATER; mnx:WATER), H2O, charge 0, SMILES [H]O[H]

The same reaction in each source database:
- BiGG THRASNTYRr (Metabolism (Formation/Degradation) of ThrAsntyr): L-Asparagine + L-Threonine + L-Tyrosine = 2 H2O H2O + Threonyl-Asparaginyl-Tyrosine
- VMH THRASNTYRr: 2 Water + Threonyl-Asparaginyl-Tyrosine => L-asparagine + L-threonine + L-tyrosine
